Reaction: H+ + NADPH + O2 + Progesterone <-> H2O + NADP+ + 17alpha-Hydroxyprogesterone (SABIO-RK)

Homo sapiens: cholesterol 24-hydroxylase (EC 1.14.14.25), CYP46A1 (Q9Y6A2). Source: Broad substrate specificity of human cytochrome P450 46A1 which initiates cholesterol degradation in the brain (PMID 14640697).
  O2 + H+ + NADPH + Progesterone => 17alpha-Hydroxyprogesterone + H2O + NADP+; tissue brain; rate law Michaelis-Menten; recombinant; pH 7.2, 37 °C; concentration(NADPH) 0.001 M, concentration(Progesterone) 5e-07 M, concentration(unknown compound) 5e-07 M, kcat 0.0002 mol s^-1 mol^-1
Xenopus laevis: steroid 17alpha-monooxygenase (EC 1.14.14.19), cyp17a1.L (Q9DDJ5). Source: Xenopus laevis CYP17 regulates androgen biosynthesis independent of the cofactor cytochrome b5 (PMID 15640159).
  Progesterone + NADPH + O2 => H2O + 17alpha-Hydroxyprogesterone + NADP+; tissue oocyte; rate law Michaelis-Menten; recombinant; pH 7.4, 22 °C; concentration(NADPH) 0.001 M, kcat 0.05233 ± 0.01617 s^-1, concentration(unknown compound) 2e-09 M, Km(Progesterone) 8.56e-07 ± 2.5e-07 M, concentration(Progesterone) 3e-08 to 1e-06 M
  NADPH + O2 + Progesterone => 17alpha-Hydroxyprogesterone + NADP+ + H2O; tissue oocyte; cofactor Cytochrome b5; rate law Michaelis-Menten; recombinant; pH 7.4, 22 °C; concentration(unknown compound) 2e-09 M, kcat 0.05117 ± 0.008667 s^-1, concentration(Cytochrome b5) 1.5e-07 M, concentration(NADPH) 0.001 M, concentration(Progesterone) 3e-08 to 1e-06 M, Km(Progesterone) 6.97e-07 ± 1.29e-07 M